Curated chemical-gene interactions, Comparative Toxicogenomics Database
Organism: Rattus norvegicus

Effects on cell and tissue processes:
- the compound inhibits the reaction [[Iron co-treated with Ascorbic Acid] results in increased membrane lipid catabolic process], in Testis, Microsomes (PMID 18758914)
- the compound inhibits the reaction [[Iron co-treated with Ascorbic Acid] results in increased membrane lipid catabolic process], in Testis, Mitochondria (PMID 18758914)
- the compound inhibits the reaction [Nitric Oxide results in increased membrane lipid catabolic process], in Retina, Cells (PMID 10496149)
- Vitamin E promotes the reaction [the compound inhibits the reaction [Nitric Oxide results in increased membrane lipid catabolic process]], in Retina, Cells (PMID 10496149)
- [esculentoside A affects serotonin metabolic process] which results in increased abundance of the compound, in Plasma (PMID 33788351)

Compound: N-acetylserotonin (MeSH C006389)
